Text mining of the figure suggests these Homo sapiens genes: TYK2, PKD2, IFNAR1

Caption: Two representative pathways of IFNAR1 degradation, i.e., ligand (IFN)-dependent pathway and ligand-independent but ER stress-induced pathway are depicted. PERK-mediated ER stress response activates p38 MAPK. IFNAR1 is phosphorylated by p38 MAPK at S532, and then subsequently phosphorylated again by CK1α at S535. Binding of type I IFN to the receptor also induces phosphorylation of IFNAR1 at S535, which is catalyzed by PKD2 and requires the activity of TYK2. The phosphorylation of IFNAR1 then recruits the E3 ubiquitin ligase β-TrCP2, which catalyzes poly-ubiquitination on IFNAR1, leading to the endocytosis and lysosomal degradation of IFNAR1.
Paper: Viral dedication to vigorous destruction of interferon receptors. Chuan Xia, et al. Virology. 2018 Sep;522:19-26. PMC6087481, F1
Pathway figure: Type I IFN-dependent pathway and ER stress response-induced pathway of IFNAR1 degradation
